A drug

Properties
  Formula: C24H31FO5
  Exact mass: 418.2156
  Mol weight: 418.50

Efficacy
  Anti-inflammatory, Glucocorticoid receptor agonist

Targets
  NR3C1 (GR)

Pathways of the targets
  Neuroactive ligand-receptor interaction (hsa04080)

Class
  Anti-inflammatory
  DG01955  Corticosteroid
  DG02068  Glucocorticoid

This drug is Fluorometholone acetate (USP).
KEGG drug D04221
Also called: Fluorometholone 17-acetate; Flarex (TN)

Classification
  Anatomical Therapeutic Chemical (ATC) classification > C CARDIOVASCULAR SYSTEM > C05 VASOPROTECTIVES > C05A AGENTS FOR TREATMENT OF HEMORRHOIDS AND ANAL FISSURES FOR TOPICAL USE > C05AA Corticosteroids > C05AA06 Fluorometholone
  Anatomical Therapeutic Chemical (ATC) classification > D DERMATOLOGICALS > D07 CORTICOSTEROIDS, DERMATOLOGICAL PREPARATIONS > D07A CORTICOSTEROIDS, PLAIN > D07AB Corticosteroids, moderately potent (group II) > D07AB06 Fluorometholone
  Anatomical Therapeutic Chemical (ATC) classification > D DERMATOLOGICALS > D07 CORTICOSTEROIDS, DERMATOLOGICAL PREPARATIONS > D07X CORTICOSTEROIDS, OTHER COMBINATIONS > D07XB Corticosteroids, moderately potent, other combinations > D07XB04 Fluorometholone
  Anatomical Therapeutic Chemical (ATC) classification > D DERMATOLOGICALS > D10 ANTI-ACNE PREPARATIONS > D10A ANTI-ACNE PREPARATIONS FOR TOPICAL USE > D10AA Corticosteroids, combinations for treatment of acne > D10AA01 Fluorometholone
  Anatomical Therapeutic Chemical (ATC) classification > S SENSORY ORGANS > S01 OPHTHALMOLOGICALS > S01B ANTIINFLAMMATORY AGENTS > S01BA Corticosteroids, plain > S01BA07 Fluorometholone
  Anatomical Therapeutic Chemical (ATC) classification > S SENSORY ORGANS > S01 OPHTHALMOLOGICALS > S01C ANTIINFLAMMATORY AGENTS AND ANTIINFECTIVES IN COMBINATION > S01CB Corticosteroids/antiinfectives/mydriatics in combination > S01CB05 Fluorometholone
  USP drug classification > Ophthalmic Agents > Ophthalmic Anti-inflammatories > Glucocorticoids, Ophthalmic > Fluorometholone
  Drug groups > Anti-inflammatory > DG01955  Corticosteroid > DG02068  Glucocorticoid > DG00294  Fluorometholone
  Drug classes > Anti-inflammatory > DG01955  Corticosteroid
  Target-based classification of drugs > Nuclear receptors > Estrogen like receptors > 3-Ketosteroid receptor > NR3C1 (GR)

Comment
  Same as: C14629
  ATC code: C05AA06 D07AB06 D07XB04 D10AA01 S01BA07 S01CB05
  Chemical structure group: DG00294
  Product (DG00294): D01367<JP/US> D04221<US>

Cross-references
  CAS: 3801-06-7
  PubChem: 47206167
  LigandBox: D04221
  NIKKAJI: J217.687D
